Inositol 1,4,5-trisphosphate receptor type 2 (gene ITPR2, UniProt Q14571, HMDBP07745, locus 12p11); also called IP3 receptor isoform 2, IP3R 2, InsP3R2, Type 2 InsP3 receptor, Type 2 inositol 1,4,5-trisphosphate receptor

Organism: Homo sapiens
Location: Endoplasmic reticulum membrane; Multi-pass membrane protein
General function: Involved in calcium channel activity
Specific function: Receptor for inositol 1,4,5-trisphosphate, a second messenger that mediates the release of intracellular calcium
Domains: MIR (PF02815), Ion_trans (PF00520), Ins145_P3_rec (PF08709), RIH_assoc (PF08454), RYDR_ITPR (PF01365)

Associated metabolites:
Calcium; myo-Inositol 1,4,5-trisphosphate

Gene Ontology:
Component: membrane; endoplasmic reticulum; intracellular membrane-bounded organelle; membrane-bounded organelle; organelle; cell part
Function: ion transmembrane transporter activity; transmembrane transporter activity; substrate-specific transmembrane transporter activity; ion channel activity; cation channel activity; ligand-gated ion channel activity; calcium channel activity; intracellular ligand-gated ion channel activity; inositol 1,4,5-trisphosphate-sensitive calcium-release channel activity; transporter activity
Process: calcium ion transport; divalent metal ion transport; di-, tri-valent inorganic cation transport; transmembrane transport; cation transport; ion transport; transport; establishment of localization

References:
PMID 19608861, PMID 18669648, PMID 18691976, PMID 16541075, PMID 12032348, PMID 8081734, PMID 9729462